# MtlR regulon

Organism: Lactobacillus casei ATCC 334
Source: RegPrecise 3
Regulator type: Transcription factor
Regulation mode: activator
Size: 4 genes in 1 operons
Method: comparative genomics reconstruction; positions are relative to the first gene's start codon

Regulated operons:
- mtlA-mtlR-mtlF-mtlD. Site: TTTGGCACAGACAACTGTGCCAAA at -96 (score 7.5). Genes: mtlA (LSEI_2888): PTS system, mannitol-specific IIB component (EC 2.7.1.69) / PTS system, mannitol-specific IIC component (EC 2.7.1.69); mtlR (LSEI_2887): Mannitol utilization transcription activator MtlR, BglG family; mtlF (LSEI_2886): PTS system, mannitol-specific IIA component (EC 2.7.1.69); mtlD (LSEI_2885): Mannitol-1-phosphate 5-dehydrogenase (EC 1.1.1.17).

Biological process: Mannitol utilization
Effector: HPr, phosphocarrier protein; MtlA, mannitol-specific enzyme IICB PTS component
Regulator family: BglG
Regulator locus tag: LSEI_2887
Regulog: MtlR - Lactobacillaceae
